Richards2016 - Genome-scale metabolic reconstruction of Methanococcus maripaludis (iMR539) (BioModels BIOMD0000001099): HPr Catabolite Repression System
Organism: Methanococcus maripaludis
1 reaction and 1 gene.

1. Pyrophosphate phosphohydrolase (rxn00001[c0]), EC 3.6.1.1
   H2O + PPi -> 2 H+ + 2 Phosphate  (cytosol)
   Genes: MMP0219